Organism: Homo sapiens

Steps:

Step 1: p16INK4A mutants do not bind CDK4,CDK6
Failed reaction: it does not take place, and no products form. Normal inputs: p16INK4A LoF mutants (CDK4/6) + CDK4,CDK6
Location: cytosol
Wild type p16INK4A is able to form a complex with either CDK4 or CDK6 and prevent formation of catalytically active CDK complexes consisting of CDK4 or CDK6 and D-type cyclins (CCND). Several CDKN2A missense mutations found in cancer lead to amino acid substitutions in p16INK4A that impair binding of p16INK4A mutants to both CDK4 and CDK6. Missense mutations in p16INK4A are recessive and are usually found in combination with genomic deletion or epigenetic silencing of the other CDKN2A allele (Kamb et al. 1994, Castellano et al. 1997, Liew et al. 1999). Inactivating mutations in the coding sequence of p16INK4A can also be accompanied with loss of heterozygosity (LOH) (Castellano et al. 1997, Kumar et al. 1999 , Liew et al. 1999). Functionally tested p16INK4A mutants that are unable to bind to either CDK4 or CDK6 or show little residual binding, and are unable to inhibit cellular proliferation are:
p16INK4A A20P (Ruas et al. 1999, Jones et al. 2007)
p16INK4A M53I (Harland et al. 1997, Walker et al. 1999, Becker et al. 2001)
p16INK4A P81L (Walker et al. 1999)
p16INK4A P81T (Kannengiesser et al. 2009, McKenzie et al. 2010)
p16INK4A D84G (Yarbrough et al. 1999)
p16INK4A D84H (Ruas et al. 1999)
p16INK4A D84N (Ruas et al. 1999)
p16INK4A D84V (Yarbrough et al. 1999)
p16INK4A D84Y (Ruas et al. 1999)
p16INK4A R87P (Walker et al. 1999, Yarbrough et al. 1999)
p16INK4A G101W (Walker et al. 1999, Kannengiesser et al. 2009, McKenzie et al. 2010, Scaini et al. 2014)
p16INK4A P114L (Harland et al. 1997)
p16INK4A V126D (Walker et al. 1999, Becker et al. 2001)
Based on the affected amino acid residue, the following p16INK4A missense mutants that have not been tested for their ability to bind to CDK4 or CDK6, but have been reported in cancer and predicted to be pathogenic ( COSMIC database: Forbes et al. 2017) are annotated as candidates:
p16INK4A A20E
p16INK4A A20T
p16INK4A P81H
p16INK4A P81R
p16INK4A P81S
p16INK4A D84A
p16INK4A G101V
p16INK4A P114H
p16INK4A P114R
p16INK4A P114S
p16INK4A P114T
p16INK4A V126A
p16INK4A V126F
p16INK4A V126I
.p16INK4A P114S was shown to have a reduced binding to CDK4 (Kannengiesser et al. 2009) and a reduced ability to inhibit cellular proliferation (Scaini et al. 2014). p16INK4A A20S retains the ability to bind to CDK4 and CDK6 and to inhibit cellular proliferation (Yarbrough et al. 1999). p16INK4A R87W (Walker et al. 1999) and p16INK4A R87L (Yarbrough et al. 1999) retain the ability to bind to CDK4 and CDK6, but are unable to induce cell cycle arrest. Mutants p16INK4A A20S, p16INK4A R87W and p16INK4A R87L have not been annotated.
Some p16INK4A missense mutants are temperature sensitive, and their ability to bind to CDK4 and CDK6 can only be properly assessed at the physiological temperature of 37 degrees Celsius (Becker et al. 2001). Not controlling experimental temperature can be one source of inconsistencies when evaluating functionality of p16INK4A mutants, but many other variabilities in experimental systems and techniques can also influence the results of binding assays. A p16INK4A mutant with a preserved ability to bind to CDK4 and CDK6 may still not be able to inhibit their cyclin-dependent activation. However, the loss of CDK inhibitory function in p16INK4A mutants that do bind to CDK4 and CDK6 has not been tested directly.
Nonsense mutations in the second exon of the CDKN2A gene that lead to premature termination of p16INK4A mRNA translation are frequent in cancer. While the mRNAs of predicted p16INK4A truncation mutants can be detected, the truncated proteins cannot:
p16INK4A R58* (Castellano et al. 1997)
p16INK4A R80* (Fahham et al. 2010)
p16INK4A E88* (Castellano et al. 1997)
p16INK4A W110* (Castellano et al. 1997)
In addition, it was shown that the C-terminal half of p16INK4A is critical for binding to CDK4 and CDK6, and inhibition of cellular proliferation (Fahham et al. 2010).
The following nonsense and frameshift truncation mutants have not been functionally tested and are annotated as candidates:
p16INK4A E10*
p16INK4A S12*
p16INK4A W15*
p16INK4A E26*
p16INK4A E27*
p16INK4A E33*
p16INK4A Y44*
p16INK4A Q50*
p16INK4A E61*
p16INK4A E69*
p16INK4A C72*
p16INK4A P75*
p16INK4A E119*
p16INK4A E120*
The following recurrent frameshift truncations mutants that lack the C-terminal half of wild type p16INK4A and are therefore assumed to be unable to bind to CDK4 or CDK6 are also annotated as candidates:
p16INK4A S7fs*8
p16INK4A W15fs*1
p16INK4A L16fs*9
p16INK4A T18fs*15
p16INK4A T18fs*8
p16INK4A G23fs*3
p16INK4A A36fs*17
p16INK4A L37fs*16
p16INK4A N39fs*14
p16INK4A Y44fs*1
Where:
  p16INK4A LoF mutants (CDK4/6) = any of CDKN2A A20P, CDKN2A M53I, CDKN2A P114L, CDKN2A G101W, CDKN2A V126D, CDKN2A P81L, CDKN2A P81T, CDKN2A R87P, CDKN2A D84G, CDKN2A D84V, CDKN2A D84H, CDKN2A D84N, CDKN2A D84Y, CDKN2A E88*, CDKN2A R58*, CDKN2A R80*, CDKN2A W110*, CDKN2A A20E, CDKN2A A20T, CDKN2A P114S, CDKN2A P114T, CDKN2A P114H, CDKN2A P114R, CDKN2A G101V, CDKN2A V126A, CDKN2A V126F, CDKN2A V126I, CDKN2A P81S, CDKN2A P81R, CDKN2A Pro81, CDKN2A D84A, CDKN2A E120*, CDKN2A E10*, CDKN2A S12*, CDKN2A C72*, CDKN2A E119*, CDKN2A E26*, CDKN2A E27*, CDKN2A E33*, CDKN2A E61*, CDKN2A E69*, CDKN2A P75*, CDKN2A Q50*, CDKN2A W15*, CDKN2A A36fs*17, CDKN2A G23fs*3, CDKN2A L16fs*9, CDKN2A Y44*, CDKN2A L37fs*16, CDKN2A N39fs*14, CDKN2A S7fs*8, CDKN2A T18fs*15, CDKN2A T18fs*8, CDKN2A W15fs*1
  CDKN2A Pro81: with L-proline 81 mutated
  CDKN2A A36fs*17: with Replacement of residues 36 to 51 by RCPTHRIVTVGGRSRS
  CDKN2A G23fs*3: with Replacement of residues 23 to 24 by VG
  CDKN2A L16fs*9: with Replacement of residues 16 to 23 by PRPRPGVG
  CDKN2A L37fs*16: with Replacement of residues 37 to 51 by RPTHRIVTVGGRSRS
  CDKN2A N39fs*14: with Replacement of residues 39 to 51 by THRIVTVGGRSRS
  CDKN2A S7fs*8: with Replacement of residues 7 to 13 by RQHGAFG
  CDKN2A T18fs*15: with Replacement of residues 18 to 31 by AGAAGGGGAAQRTE
  CDKN2A T18fs*8: with Replacement of residues 18 to 24 by RPRPGVG
  CDKN2A W15fs*1: with Replacement of residues 15 to 15
  CDK4,CDK6 = any of Cdk4, Cdk6
Evidence (PubMed): 19260062, 10498896, 17909018, 10380936, 9989830, 8153634, 27899578, 10491434, 9328469, 9354451, 21053367, 10389768, 11595726, 20340136, 24659262

Genes (3): CDK4, CDK6, CDKN2A

Name of the pathway: Evasion of Oxidative Stress Induced Senescence Due to Defective p16INK4A binding to CDK4 and CDK6
Reactome R-HSA-9632700

Parent pathway: Evasion of Oxidative Stress Induced Senescence Due to p16INK4A Defects

Missense and nonsense mutations in the CDKN2A gene that result in amino acid substitutions in p16INK4A or p16INK4A truncations, respectively, impairing its ability to bind to CDK4 and CDK6, interfere with p16INK4A-mediated induction of cellular senescence in response to oxidative stress (Chen 2000, Vurusaner et al. 2012).
Loss-of-function mutations in p16INK4A can also contribute to cancer by interfering with p16INK4A-mediated inhibition of NFKB signaling (Becker et al. 2005).
Evidence (PubMed): 15913553, 10911952, 22019631